METTL27 (Homo sapiens): relations recorded in Comparative Toxicogenomics Database
This database curates links between chemicals and genes. Its gene-to-gene pairs are inferred by rule, often only because both genes are linked to the same chemical, so the cited papers may not show a direct effect.

METTL27 has its expression controlled by PPARA [PMID 19710929].
METTL27 has its state changed by AQP7 [PMID 11972053, 32406909]; AQP9 [PMID 11972053, 19341753, 32406909]; AS3MT [PMID 28537708, 32406909]; CTSL [PMID 23968587, 32406909]; GSTO1 [PMID 16930657, 32406909]; PNP [PMID 12928150, 19248796, 32406909]; SLCO1B1 [PMID 16479312, 32406909].
METTL27 is affected by 17beta-estradiol [PMID 31614463]; Arsenic Trioxide [PMID 20458559]; N(alpha)-methyl-L-tryptophan [PMID 31054353]; Resveratrol [PMID 23557933]; aflatoxin B1 [PMID 21641981]; arsenite(3-) [PMID 32406909]; benzo[a]pyrene [PMID 19770486, 21871943, 27901495]; bis(2-ethylhexyl) phthalate [PMID 31163220]; bisphenol A [PMID 29275510, 30816183, 32528016]; bortezomib [PMID 20977926]; cisplatin [PMID 27392435]; ethylparaben [PMID 37690743]; fonofos [PMID 22847954]; iron dichloride [PMID 35984750]; paracetamol [PMID 22230336, 33387578]; parathion [PMID 22847954]; pirinixic acid [PMID 19710929]; rotenone [PMID 29955902]; temozolomide [PMID 31758290]; terbufos [PMID 22847954]; urethane [PMID 28818685].
METTL27 is in a complex with G3BP1.